2-Oxo-glutaric acid + L-Cysteine = L-Glutamic acid + 3-Mercapto-pyruvic acid ( Methionine and Cysteine metabolism )

Organism: Homo sapiens
Source: INOH (Pathway Commons 12) MI0036045

Steps:

Reaction 1: Transference
Inputs: L-Cysteine + 2-Oxo-glutaric acid
Outputs: 3-Mercapto-pyruvic acid + L-Glutamic acid
Reversible.
Takes place in: cell
Catalyst: GOT2 | GOT1
Follows, from another pathway: NAD+ + 3-Mercapto-lactic acid = NADH + 3-Mercapto-pyruvic acid ( Methionine and Cysteine metabolism )

Members (2): GOT1, GOT2